Possible Homo sapiens genes, matched automatically to the figure's text: PDX1, PLP2, PNP

Caption: The role of Rv2607 is shown in red. In E. coli, PNPOx catalyzes the last step in the DXP-dependent PLP biosynthetic pathway . Most organisms capable of PLP biosynthesis produce PLP via PLP synthase, a macromolecular complex consisting of Pdx1 and Pdx2 . Organisms with genes that encode both PLP synthase and PNPOx likely use PNPOx to salavage PLP from PNP and PMP, which are produced by enzymes that use PLP as a cofactor.
Paper: Rv2607 from Mycobacterium tuberculosis Is a Pyridoxine 5′-Phosphate Oxidase with Unusual Substrate Specificity. Ellene H. Mashalidis, et al. PLoS One. 2011;6(11):e27643. PMC3215729, F1
Pathway figure: Rv2607 from Mycobacterium tuberculosis Is a Pyridoxine 5′-Phosphate Oxidase with Unusual Substrate Specificity
